mebeverine
Homo sapiens, Comparative Toxicogenomics Database, MeSH C005096

Mebeverine results in decreased activity of protein:
- KCNH2 (PMID 28551711)

Interactions in context:
- mebeverine inhibits the reaction [SLC22A2 protein results in increased uptake of 4-(4-dimethylaminostyryl)-1-methylpyridinium] (PMID 21599003)
